A drug group

## Class
* Antibacterial
* DG01813  Pleuromutilin

The drug group described above: Tiamulin
KEGG drug group DG01437

## Members
* D06127  Tiamulin (USP/INN)
* D06128  Tiamulin fumarate (USP)
